Relations of Homo sapiens TMEM178A in Comparative Toxicogenomics Database, through Pathway Commons
Pathway Commons computed the links between genes from records about chemicals. Many just mean that two genes share a chemical or a treatment in the cited papers.

TMEM178A has its expression controlled by NOG [PMID 27188386].
TMEM178A is affected by 2,3,7,8-tetrachlorodibenzodioxine [PMID 20106945, 21632981, 32109520, 33387578]; 4,4'-sulfonyldiphenol [PMID 31601247]; Aflatoxin B2 alpha [PMID 30157460]; Arsenic Trioxide [PMID 26705709]; N-Nitrosopyrrolidine [PMID 32234424]; N-methyl-4-phenylpyridinium [PMID 24810058]; O-methyleugenol [PMID 32234424]; S-(1,2-dichlorovinyl)-L-cysteine [PMID 35811015]; aflatoxin B1 [PMID 20106945, 30157460, 32234424]; benzo[a]pyrene [PMID 20106945, 21632981, 27901495, 32234424]; bisphenol A [PMID 31601247]; cyclosporin A [PMID 20106945, 25562108]; dorsomorphin [PMID 27188386]; entinostat [PMID 26272509, 27188386]; fulvestrant [PMID 31601247]; lipopolysaccharide [PMID 35811015]; methylmercury chloride [PMID 28001369]; nickel atom [PMID 24768652, 25583101]; p-chloromercuribenzoic acid [PMID 26272509, 27188386]; panobinostat [PMID 26272509, 27188386]; quercetin [PMID 21632981]; silicon dioxide [PMID 25895662]; sodium arsenite [PMID 29301061]; sunitinib [PMID 31533062]; trichostatin A [PMID 24935251, 26272509, 27188386].
TMEM178A is affected by valproic acid [PMID 23179753, 24383497, 24935251, 25979313, 26272509, 27188386 and 1 more]; vorinostat [PMID 26272509, 27188386].